Resveratrol
Xenopus laevis, Comparative Toxicogenomics Database, MeSH D000077185

Resveratrol results in decreased expression of protein:
- HIF1A (PMID 24282676)

Interactions in context:
- [Resveratrol results in decreased expression of HIF1A protein] which results in decreased susceptibility to SIAH2 mRNA (PMID 24282676)
